JUP: pathway-derived functional interactions
Reactome functional interaction network. Organism: Homo sapiens.

JUP acts on [activation] AJUBA, EGFR, FER, FGF6, FGFR1, FMN1, GJA1, GRIA2, PIK3CA, PIK3R1, PIP5K1A, PIP5K1C, RHOA, VASP, ZYX.
JUP inhibits (-) [inhibition] CDC42.
JUP is acted on by [activation, catalysis] MMP7.
JUP is acted on by [activation] ADAM10, FYN, MEP1B, MMP3, SRC.
JUP is acted on by [catalysis] ADAM17, MMP1, MMP13, MMP14, MMP15, MMP16, MMP19, MMP2, MMP20, MMP21, MMP23B, MMP24, MMP25, MMP27, MMP8, MMP9, PAK1, PAK2, PAK3.
JUP is acted on by [expression control] BCL11A, CTCF, EP300, FOS, GATA2, HDAC2, IRF4, MAX, MEF2A, MEF2C, NFKB1, NFYA, PAX5, PBX3, POU2F2, SP1, SPI1, TAL1, TCF12.
JUP is functionally linked, without direction, to [activation, inhibition] RAC1.
JUP is functionally linked, without direction, to [same complex, shared input] CDH1, CDH10, CDH11, CDH12, CDH13, CDH15, CDH17, CDH18, CDH19, CDH2, CDH24, CDH3, CDH4, CDH5, CDH6, CDH7, CDH8, CDH9, CTNNA1, CTNNB1, CTNND1, DSP, FLG, ITGAE, ITGB7, PERP.
JUP is functionally linked, without direction, to [same complex] ACTA1, ACTA2, ACTB, ACTBL2, ACTC1, ACTG1, ACTG2, ACTR2, CTNNA2, DSC1, DSC2, DSC3, DSG1, DSG2, DSG3, DSG4, PKP1, PKP2, PKP3, PKP4.
JUP is functionally linked, without direction, to [same reaction] DCTN1, KIF5B, MAPRE1.